Pathway enrichment analysis of (A) significantly higher expressed genes and (B) significantly lower expressed genes in T47D cells after glucose deprivation
β-hydroxybutyrate does not alter the effects of glucose deprivation on breast cancer cells. Rylee Maldonado, et al. Oncol Lett. 2021 Jan;21(1):65. PMC7709568, F5

Possible Homo sapiens genes, matched automatically to the figure's text: MAF, MAP1LC3B, SLC3A2, ATF3, HSP90B1, DDIT3, WARS1, ERN1, PDIA6, GCLM, HMOX1, SLC7A11, FTL, DNAJB9, FTH1, CALR, TRIB3, DNAJC3, GSTM5, HSPA5, SQSTM1, FGF13, TXNRD1, GPX2, GSR, SLC5A3, HSPA1A, RBBP8, FANCD2, CLSPN, FEN1, BRIP1, FOXM1, H2AX, BRCA2, RMI1, FANCI, RAD51, FANCA, ATR, CHEK2, MCM2, PLK1, CDC6, MCM10, ESPL1, PRIM2, DBF4, RBL1, PTTG1, PKMYT1, POLD1, BARD1, PCNA, CHEK1, CDKN2C, POLA2, MCM5, CDK2, CDC45, GMNN, RFC2, BUB1, MCM6, MCM3, MCM4, CCND1, POLE, RFC5, CDC25A, CCNE2, CCNA2, TTK, CDC7, CCNE1, POLE2, POLA1, RPA3, CCNB1, SKP2, RFC4, RFC3, CCNB2, POLD3, RRM1, ANLN, DHFR, TYMS, TOP2A, SMC2, RRM2, KIF4A, MSH6, HMGB1, FANCG
Possible Mus musculus genes, matched automatically to the figure's text: Maf, Map1lc3b, Slc3a2, Atf3, Hsp90b1, Ddit3, Wars1, Ern1, Pdia6, Gclm, Hmox1, Slc7a11, Dnajb9, Fth1, Calr, Trib3, Dnajc3, Gstm5, Hspa5, Sqstm1, Fgf13, Mafg, Txnrd1, Gpx2, Gsr, Slc5a3, Hspa1a, Rbbp8, Fancd2, Clspn, Fen1, Brip1, Foxm1, H2ax, Brca2, Rmi1, Fanci, Rad51, Fanca, Atr, Chek2, Mcm2, Plk1, Cdc6, Mcm10, Espl1, Prim2, Dbf4, Rbl1, Pttg1, Pkmyt1, Pold1, Bard1, Pcna, Chek1, Cdkn2c, Pola2, Mcm5, Cdk2, Cdc45, Gmnn, Rfc2, Bub1, Mcm6, Mcm3, Mcm4, Mcm7, Ccnd1, Pole, Rfc5, Cdc25a, Ccne2, Ccna2, Ttk, Cdc7, Ccne1, Pole2, Pola1, Rpa3, Ccnb1, E2f2, Skp2, Rfc4, Rfc3, Ccnb2, Pold3, Rrm1, Anln, Dhfr, Tyms, Top2a, Smc2, Rrm2, Msh6, Hmgb1, Fancg
